flavonol 3-sulfotransferase
Rhea reaction RHEA:13453

Enzyme classification: EC 2.8.2.25, flavonol 3-sulfotransferase
Equation: quercetin + 3'-phosphoadenylyl sulfate = quercetin 3-sulfate + adenosine 3',5'-bisphosphate + H(+)
Left side:
- quercetin [quercetin-7-olate]: CHEBI:57694; formula C15H9O7, charge -1; SMILES O=c1c(O)c(-c2ccc(O)c(O)c2)oc2cc([O-])cc(O)c12
- 3'-phosphoadenylyl sulfate [3'-phosphonato-5'-adenylyl sulfate(4−)]: CHEBI:58339; formula C10H11N5O13P2S, charge -4; SMILES Nc1ncnc2c1ncn2[C@@H]1O[C@H](COP(=O)([O-])OS(=O)(=O)[O-])[C@@H](OP(=O)([O-])[O-])[C@H]1O
Right side:
- quercetin 3-sulfate [quercetin 3-sulfate(2−)]: CHEBI:58254; formula C15H8O10S, charge -2; SMILES O=c1c(OS(=O)(=O)[O-])c(-c2ccc(O)c(O)c2)oc2cc([O-])cc(O)c12
- adenosine 3',5'-bisphosphate [adenosine 3',5'-bismonophosphate(4−)]: CHEBI:58343; formula C10H11N5O10P2, charge -4; SMILES Nc1ncnc2c1ncn2[C@@H]1O[C@H](COP(=O)([O-])[O-])[C@@H](OP(=O)([O-])[O-])[C@H]1O
- H(+) [hydron]: CHEBI:15378; formula H, charge 1; SMILES [H+]
Reaction SMILES (left to right): O=C1C(O)=C(C2=CC(O)=C(O)C=C2)OC2=C1C(O)=CC([O-])=C2.NC1=NC=NC2=C1N=CN2[C@@H]1O[C@H](COP(=O)([O-])OS(=O)(=O)[O-])[C@@H](OP(=O)([O-])[O-])[C@H]1O>>O=C1C2=C(O)C=C([O-])C=C2O/C(C2=CC(O)=C(O)C=C2)=C\1OS(=O)(=O)[O-].NC1=NC=NC2=C1N=CN2[C@@H]1O[C@H](COP(=O)([O-])[O-])[C@@H](OP(=O)([O-])[O-])[C@H]1O.[H+]
Status: approved, chemically balanced.
Gene Ontology function: GO:0047894 flavonol 3-sulfotransferase activity
Cross-references: MetaCyc FLAVONOL-3-SULFOTRANSFERASE-RXN; KEGG R02159

Enzymes curated in Swiss-Prot (1 proteins, 1 organisms):
- Flaveria chlorifolia (Clasping yellowtops): Flavonol 3-sulfotransferase (P52836; experimental; PMID:1309801, PMID:16666908)

Literature: PMID:16666908, PMID:9566738, PMID:1309801
